idraparinux
Homo sapiens, Comparative Toxicogenomics Database, MeSH C479958

Idraparinux results in decreased activity of protein:
- F10 (PMID 16084352)
